Curated chemical-gene interactions, Comparative Toxicogenomics Database
Organism: Homo sapiens

The compound results in decreased expression of protein:
- BIRC2, BIRC3, CFLAR (PMID 12970779)

The compound results in decreased phosphorylation of protein:
- BAD (PMID 12970779)

The compound results in increased expression of mRNA:
- MT1A (PMID 17363595)

Interactions in context:
- the compound inhibits the reaction [INS protein results in decreased susceptibility to Coumaric Acids] (PMID 20015842)
- the compound promotes the reaction [Zinc results in increased expression of MT1A mRNA] (PMID 17363595)
- the compound inhibits the reaction [Tretinoin results in increased activity of STS protein] (PMID 16178010)

Effects on cell and tissue processes:
- the compound inhibits the reaction [TXN protein inhibits the reaction [Particulate Matter results in increased apoptotic process]], in Lung, Epithelial Cells, Cell Line, Tumor (PMID 16298680)
- the compound inhibits the reaction [TXN protein inhibits the reaction [Vehicle Emissions results in increased apoptotic process]], in Lung, Epithelial Cells, Cell Line, Tumor (PMID 16298680)
- the compound promotes the reaction [Particulate Matter results in increased apoptotic process], in Lung, Epithelial Cells, Cell Line, Tumor (PMID 16298680)
- the compound promotes the reaction [Vehicle Emissions results in increased apoptotic process], in Lung, Epithelial Cells, Cell Line, Tumor (PMID 16298680)
- the compound promotes the reaction [baicalein results in increased cell death], in Urinary Bladder, Cell Line, Tumor (PMID 18025287)

Compound: 1L-6-hydroxymethyl-chiro-inositol 2(R)-2-O-methyl-3-O-octadecylcarbonate (MeSH C477931)
